Subunit: PDX1
Organism: Homo sapiens

Complexes listed under this subunit:
1. D6RDG8, PDX1 [PDB; PDB:7kpk]